SynGO synapse annotation of Cyfip1
GO-CAM causal activity model. Organism: Mus musculus.
Rationale: 28/8/2017 Pim - CYFIP1 Is Part of Two Complexes, the WRC actin-regulatory complex and the FMRP-eIF4E translational complex (Fig.1) - BDNF-induced Rac1 activation inhibits CYFIP interaction with the FMRP-eIF4E translational complex (Fig.2) - Rac1 activation promotes CYFIP1 and FMRP-Dependent mRNA Translation of the synaptic target protein Arc (Fig.3).. Experimental description: 3- to 4-week-old males C57BL/6J Cyfi-EGFP construct is human: " Human CYFIP1 coding region (Q7L576) was cloned into the pEYFP-C1 plasmid (Clontech)"

Annotated activities:
1. activity of Cyfip1 [PMID 24050404]
   part of: regulation of translation at postsynapse, modulating synaptic transmission (occurs in neocortex) [PMID 24050404]

Gene products: Cyfip1